MNXR191061: Fatty acid synthase n C180

Reaction: hexadecanoate + malonyl-CoA + 3 H(+) + 2 NADPH = CO2 + octadecanoate + 2 NADP(+) + CoA + H2O
Mass and charge balanced.
EC numbers: 2.3.1.85 (fatty-acid synthase system)

The same reaction in each source database:
- BiGG FAS180 (Fatty acid synthase n C180): CO2 CO2 + Coenzyme A + H2O H2O + 2 Nicotinamide adenine dinucleotide phosphate + Octadecanoate (n-C18:0) = 3 H+ + Hexadecanoate (n-C16:0) + Malonyl CoA C24H33N7O19P3S + 2 Nicotinamide adenine dinucleotide phosphate - reduced
- ModelSEED rxn09429 (fatty acid synthase (n-C18:0); FAS180): 2 NADPH + 3 H+ + Malonyl-CoA + Palmitate = H2O + 2 NADP + CoA + CO2 + ocdca
- VMH FAS180: 3 h + 2 Nicotinamide adenine dinucleotide phosphate - reduced + Hexadecanoate (n-C16:0) + Malonyl-CoA => Water + 2 Nicotinamide adenine dinucleotide phosphate + Carbon dioxide + Coenzyme A + octadecanoate (n-C18:0)
